Organism: Cyanidium caldarium (Red alga)

Member: Magnesium-protoporphyrin IX monomethyl ester [oxidative] cyclase, gene acsF, UniProt Q9TLR8, EC 1.14.13.81
  Mg-protoporphyrin IX 13-monomethyl ester + 3 NADPH + 3 O2 + 2 H(+) = 3,8-divinyl protochlorophyllide a + 3 NADP(+) + 5 H2O [RHEA:33235]
  Cofactors: Fe cation
  Location: Plastid, chloroplast
  Function: Catalyzes the formation of the isocyclic ring in chlorophyll biosynthesis. Mediates the cyclase reaction, which results in the formation of divinylprotochlorophyllide (Pchlide) characteristic of all chlorophylls from magnesium-protoporphyrin IX 13-monomethyl ester (MgPMME).
  Evidence for the pathway: by sequence model

Pathway: chlorophyll biosynthesis (light-independent) (porphyrin-containing compound metabolism) in Cyanidium caldarium (Red alga).
